Pathway figure: Diet in Hyperuricemia and Gout
Paper: The Role of Diet in Hyperuricemia and Gout. Chio Yokose, et al. Curr Opin Rheumatol. ;33(2):135-144. PMC7886025, F3

Caption: Causal Pathway Linking Lifestyle Factors with Gout and CV-Metabolic DiseaseCVD = cardiovascular disease; T2DM = Type 2 diabetes mellitus; CKD = chronic kidney disease
